Ankyrin repeat and sterile alpha motif domain-containing protein 1B (gene ANKS1B, UniProt Q7Z6G8, HMDBP07448, locus 12q23.1); also called AIDA-1, Amyloid-beta protein intracellular domain-associated protein 1, E2A-PBX1-associated protein, EB-1

Organism: Homo sapiens
Location: Isoform 6:Nucleus
Specific function: Isoform 4 may play a role as a modulator of APP processing. Overexpression can down-regulate APP processing
Domains: Ank (PF00023), SAM_1 (PF00536), PID (PF00640)

Associated metabolites
Calcium

References
PMID 14702039, PMID 15489334, PMID 10931946, PMID 15347684, PMID 15004329, PMID 15862129, PMID 10490826, PMID 16769578, PMID 17875921